C6a-C6a:C1c+*-*+O6a:O6a+O6a-O6a+O6a
KEGG reaction class RC00609 (atom-type changes at the reaction centre, the different atoms and the matched atoms)

## Substrate-product pairs
  HCO3- / (S)-Methylmalonyl-CoA

## Reactions
  ATP + Propanoyl-CoA + HCO3- <=> ADP + Orthophosphate + (S)-Methylmalonyl-CoA (R01859)

## Pathways
  Carbon fixation pathways in prokaryotes (rn00720)

## Orthologs
  acetyl-CoA/propionyl-CoA carboxylase [EC:6.4.1.2 6.4.1.3] (K01964)
  propionyl-CoA carboxylase alpha chain [EC:6.4.1.3] (K01965)
  propionyl-CoA carboxylase beta chain [EC:6.4.1.3 2.1.3.15] (K01966)
  acetyl-CoA/propionyl-CoA carboxylase, biotin carboxylase, biotin carboxyl carrier protein [EC:6.4.1.2 6.4.1.3 6.3.4.14] (K11263)
  acetyl-CoA/propionyl-CoA carboxylase [EC:6.4.1.2 6.4.1.3 2.1.3.15] (K15036)
  biotin carboxyl carrier protein (K15037)
  propionyl-CoA carboxylase [EC:6.4.1.3 2.1.3.15] (K15052)
  acetyl-CoA/propionyl-CoA carboxylase carboxyl transferase subunit [EC:6.4.1.2 6.4.1.3 2.1.3.15] (K18472)
  acetyl-CoA/propionyl-CoA carboxylase [EC:6.4.1.2 6.4.1.3] (K18603)
  acetyl-CoA/propionyl-CoA carboxylase [EC:6.4.1.2 6.4.1.3 2.1.3.15] (K18604)
  biotin carboxyl carrier protein (K18605)
  acetyl-CoA/propionyl-CoA carboxylase carboxyl transferase subunit [EC:6.4.1.2 6.4.1.3 2.1.3.15] (K19312)
  acetyl-CoA/propionyl-CoA carboxylase, PccX subunit [EC:6.4.1.2 6.4.1.3] (K22568)
